CelR regulon
Thermotoga maritima MSB8, RegPrecise 3

Biological process: Cellobiose utilization
Effector: Cellobiose
Regulator family: LacI
Regulator locus tag: TM1218
Regulog: CelR - Thermotogales
Regulator type: Transcription factor
Regulation mode: repressor
Size: 21 genes in 7 operons
Method: comparative genomics reconstruction; positions are relative to the first gene's start codon

Regulated operons:
Operon celQ
  Site: GTGAAAACAGTTTCAT at -48 (score 5.6)
  celQ (TM0308): Putative alpha-glucosidase (EC 3.2.1.-)
Operon celE-celF-celG-celK-celL-celR
  Site: ATGTAAACATTTTCAC at -70 (score 5.7)
  celE (TM1223): Predicted cellobiose ABC transport system, sugar-binding protein
  celF (TM1222): Predicted cellobiose ABC transport system, permease protein 1
  celG (TM1221): Predicted cellobiose ABC transport system, permease protein 2
  celK (TM1220): Predicted cellobiose ABC transport system, ATP-binding protein 1
  celL (TM1219): Predicted cellobiose ABC transport system, ATP-binding protein 2
  celR (TM1218): Predicted regulator of cellobiose and glucan utilization, LacI family
Operon cbpA
  Site: ATGAAAACATTTTCAG at -59 (score 5.9)
  cbpA (TM1848): Cellobiose phosphorylase (EC 2.4.1.-)
Operon cel12A-cel12B
  Site: ATGTAAACATTTTCAT at -41 (score 5.9)
  cel12A (TM1524): cytoplasmic endo-1,4-beta-glucanase (EC 3.2.1.4)
  cel12B (TM1525): extracellular endo-1,4-beta-glucanase (EC 3.2.1.4)
Operon gloR
  Site: ATGAAAACATTTTCAT at -179 (score 6.2)
  gloR (TM0299): Predicted glucose oligosaccharide utilization regulator, LacI family
Operon gloE-gloF-gloG-gloK-gloL-cel74-fucA-fucI
  Site: ATGAAAATGTTTTCAT at -74 (score 6.2)
  gloE (TM0300): Glucose oligosaccharide ABC transport system, sugar-binding protein
  gloF (TM0301): Glucose oligosaccharide ABC transport system, permease protein 1
  gloG (TM0302): Glucose oligosaccharide ABC transport system, permease protein 2
  gloK (TM0303): Glucose oligosaccharide ABC transport system, ATP-binding protein 1
  gloL (TM0304): Glucose oligosaccharide ABC transport system, ATP-binding protein 2
  cel74 (TM0305): extracellular endo-1,4-glucanase
  fucA (TM0306): Alpha-L-fucosidase (EC 3.2.1.51)
  fucI (TM0307): L-fucose isomerase, putative
Operon TM0312-TM0313
  Site: ATGAAAACATTTTCAG at -49 (score 5.9)
  TM0312: Predicted dehydrogenase in CelR regulon, COG0673
  TM0313: Predicted aldo/keto reductase in CelR regulon, COG4989
